INPP5B (Homo sapiens): relations recorded in Comparative Toxicogenomics Database

INPP5B is affected by Arsenic Trioxide [PMID 15761015]; Lactic Acid [PMID 30851411]; N(alpha)-methyl-L-tryptophan [PMID 31054353]; Resveratrol [PMID 23557933]; acrolein [PMID 32699268]; alpha-pinene [PMID 32699268]; benzo[a]pyrene [PMID 27901495]; diazinon [PMID 22964155]; doxorubicin [PMID 29803840]; methyl methanesulfonate [PMID 23649840]; methylmercury chloride [PMID 28001369]; nickel atom [PMID 23195993]; ozone [PMID 32699268]; perfluorononanoic acid [PMID 32588087]; sunitinib [PMID 31533062]; tert-butyl hydroperoxide [PMID 15336504]; tunicamycin [PMID 22378314]; volatile organic compound [PMID 32699268].